TRIM21: innate immunity interactions
Curated in InnateDB. Organism: Homo sapiens.

- CUL1 interacts with TRIM21 (physical association). coimmunoprecipitation, epithelial cell, cervical cancer cell line, PMID 16880511; affinity chromatography technology, PMID 16880511
- Complex of 3 interactors (physical association). anti tag coimmunoprecipitation, epithelial cell, embryonic kidney cell line, PMID 21183682
- IRF7 interacts with TRIM21 (physical association). pull down, epithelial cell, embryonic kidney cell line, PMID 18641315; anti bait coimmunoprecipitation, epithelial cell, cervical cancer cell line, PMID 20668674; affinity chromatography technology, PMID 20668674
- SKP2 interacts with TRIM21 (physical association). coimmunoprecipitation, epithelial cell, cervical cancer cell line, PMID 16880511; affinity chromatography technology, PMID 16880511
- TRIM21 interacts with FADD (physical association). anti tag coimmunoprecipitation, epithelial cell, embryonic kidney cell line, PMID 21183682; affinity chromatography technology, PMID 21183682
- TRIM21 interacts with IRF3 (physical association). anti tag coimmunoprecipitation, kidney cell line, PMID 19265157; pull down, PMID 19265157; coimmunoprecipitation, kidney cell line, PMID 19265157; pull down, epithelial cell, embryonic kidney cell line, PMID 18641315; anti tag coimmunoprecipitation, epithelial cell, embryonic kidney cell line, PMID 18641315; coimmunoprecipitation, epithelial cell, embryonic kidney cell line, PMID 18641315; affinity chromatography technology, PMID 19265157; affinity chromatography technology, PMID 18641315; affinity chromatography technology, PMID 22479513
- TRIM21 interacts with IRF8 (physical association; TRIM21 dna). chromatin immunoprecipitation assay, B cell, Burkitt lymphoma cell line, PMID 22096565